WDR46: innate immunity interactions
Curated in InnateDB. Organism: Homo sapiens.

RNF2 (RING1B) physically associates with WDR46 (physical association). anti bait coimmunoprecipitation, epithelial cell, prostate gland, PMID 24457600